Complex: MRH5C complex
Organism: Schizosaccharomyces pombe 972h-
Complex Portal accession: CPX-25771

Translational activator complex which binds to and causes the association of both the small subunit of the mitoribosome (mtSSU) and cox1 (P07657) mRNA.

Gene Ontology: mitochondrial translational initiation (GO:0070124)

Components:
1. mtf2 (Mitochondrial translation factor 2, UniProt O14204)
2. ppr4 (Mitochondrial cox1 translation regulator ppr4, UniProt O14275)
3. mrh5 (Mitochondrial translation ATP-dependent RNA helicase mrh5, UniProt O74356)
4. sls1 (Mitochondrial translation factor sls1, UniProt Q9UT03)

Evidence: biological system reconstruction evidence based on inference from background scientific knowledge used in manual assertion (ECO:0005547)
References: PMID 38499152, PMID 34634819